# sarcosine oxidase alpha subunit (soxA, PA5418)

Organism: Pseudomonas aeruginosa PAO1
Location: Cytoplasmic
General function: sarcosine catabolic process, tetrahydrofolate metabolic process, glycine catabolic process, oxidation-reduction process, sarcosine catabolic process
Specific function: sarcosine oxidase activity, protein binding, aminomethyltransferase activity, oxidoreductase activity

## Reactions
sarcosine + oxygen + H 2O => hydrogen peroxide + formaldehyde + glycine
sarcosine + oxygen + H2O => hydrogen peroxide + formaldehyde + glycine

## Gene Ontology
Component: cytoplasm
Function: sarcosine oxidase activity; protein binding; aminomethyltransferase activity; oxidoreductase activity
Process: sarcosine catabolic process; tetrahydrofolate metabolic process; glycine catabolic process; oxidation-reduction process; sarcosine catabolic process